Pathway figure: Differentially accumulated isoflavonoids in GmMYB176-Si and GmMYB176-OE hairy roots compared to controls
Paper: GmMYB176 Regulates Multiple Steps in Isoflavonoid Biosynthesis in Soybean. Arun Kumaran Anguraj Vadivel, et al. Front Plant Sci. 2019;10:562. PMC6509752, F8

Caption: Differentially accumulated isoflavonoids in GmMYB176-Si and GmMYB176-OE hairy roots compared to controls. The multiple arrows indicate multiple steps in the pathway and the dotted arrow indicates speculated steps. The major metabolites synthesized from the phenylpropanoid pathway are shown in blue text. The three isoflavonesaglycones, daidzein, glycitein, and genistein are highlighted in green and malonylisoflavones are highlighted in pink. The induced isoflavonoid phytoalexin synthesis branch is highlighted in purple. Enzyme abbreviations are mentioned in [Modified from ].
